Type: synthetic organic

Targets:
1. epidermal growth factor receptor [EGFR] (inhibitor, irreversible inhibition; human)
2. erb-b2 receptor tyrosine kinase 2 [ERBB2] (inhibitor, irreversible inhibition; human)

Ligand: ORIC-114